MNXR183661: isopullulanase

Reaction: 2 6-alpha-maltosylglucose = pullulan + H2O
Not balanced or not checked.
EC numbers: 3.2.1.57 (isopullulanase)

The same reaction in each source database:
- ModelSEED rxn40778: H2O + Pullulans = 2 alpha-D-glucopyranosyl-(1->4)-[alpha-D-glucopyranosyl-(1->6)]-D-glucose
